Reaction: beta-D-Glcp-(1->2)-beta-D-Glcp-(1->2)-D-Glcp + sophorose = beta-(1->2)-glucopentaose + H2O
Mass and charge balanced.
Compounds:
- beta-D-Glcp-(1->2)-beta-D-Glcp-(1->2)-D-Glcp (MNXM1107338; chebi:61762), C18H32O16, charge 0, SMILES OC[C@H]1O[C@@H](O[C@H]2[C@H](O[C@H]3C(O)O[C@H](CO)[C@@H](O)[C@@H]3O)O[C@H](CO)[C@@H](O)[C@@H]2O)[C@H](O)[C@@H](O)[C@@H]1O
- sophorose (MNXM1108486; chebi:1230), C12H22O11, charge 0, SMILES OC[C@H]1O[C@@H](O[C@H]2C(O)O[C@H](CO)[C@@H](O)[C@@H]2O)[C@H](O)[C@@H](O)[C@@H]1O
- beta-(1->2)-glucopentaose (MNXM1132169; metacycM:CPD-22685), C30H52O26, charge 0, SMILES OC[C@H]1O[C@@H](O[C@H]2[C@H](O[C@H]3[C@H](O[C@H]4[C@H](O[C@H]5C(O)O[C@H](CO)[C@@H](O)[C@@H]5O)O[C@H](CO)[C@@H](O)[C@@H]4O)O[C@H](CO)[C@@H](O)[C@@H]3O)O[C@H](CO)[C@@H](O)[C@@H]2O)[C@H](O)[C@@H](O)[C@@H]1O
- H2O (WATER; mnx:WATER), H2O, charge 0, SMILES [H]O[H]

The same reaction in each source database:
- MetaCyc: beta-(1->2)-glucopentaose + H2O => sophorose + beta-(1->2)-glucotriose

Names: exo beta-1,2-glucooligosaccharide sophorohydrolase (non-reducing end)
EC numbers: 3.2.1.214 (exo beta-1,2-glucooligosaccharide sophorohydrolase (non-reducing end))
Source identifiers: MetaCyc RXN-21053
MetaNetX MNXR192835
